Prostaglandin synthesis and regulation
Organism: Rattus norvegicus. WikiPathways WP303.
This pathway was inferred from Homo sapiens pathway WP98(r20887)] with a 80% conversion rate.
Classified as: prostaglandin metabolic pathway

Adapted from Gross, G et al. 2000, Society for Gynecologic Investigation; 7:88-95.

Steps of the pathway:
- Arachidonic Acid + Cortisol leads to Prostaglandin H2 (promoted by (Ptgs2, Ptgs1))
- Prostaglandin H2 leads to PGI2 (promoted by (Ptgis, Tbxas1, Ptgds))
- Prostaglandin H2 leads to TXA2 (promoted by (Ptgis, Tbxas1, Ptgds))
- Prostaglandin H2 leads to PGE2 (promoted by (Ptgis, Tbxas1, Ptgds))
- Prostaglandin H2 leads to PGF2a (promoted by (Ptgis, Tbxas1, Ptgds))
- PGI2 leads to Inactive Metabolites (promoted by Hpgd)
- TXA2 leads to Inactive Metabolites (promoted by Hpgd)
- PGE2 leads to Hsd11b1 (dashed line)
- PGE2 leads to Inactive Metabolites (promoted by Hpgd)
- Hsd11b1 leads to Cortisol
- PGF2a + Calcium leads to Hsd11b1 (dashed line)
- PGF2a leads to Inactive Metabolites (promoted by Hpgd)
- Edn1 leads to (Ednra, Ednrb)
- (Ednra, Ednrb) leads to Pla2g4a (dashed line)
- S100a10 leads to (Anxa3, ANXA8, Anxa5, Anxa1, Anxa4, Anxa6, Anxa2)
- (Anxa3, ANXA8, Anxa5, Anxa1, Anxa4, Anxa6, Anxa2) leads to prolactin release (dashed line)
- (Anxa3, ANXA8, Anxa5, Anxa1, Anxa4, Anxa6, Anxa2) leads to S100a6
- prolactin release leads to Prl
- S100a6 leads to prolactin release
- PGF2a leads to (Ptgir, PTGDR (Ptgdrl1), Ptger1, Ptger4, Ptgfr, Ptger2, Ptger3)
- (Ptgir, PTGDR (Ptgdrl1), Ptger1, Ptger4, Ptgfr, Ptger2, Ptger3) leads to Gq signaling pathway
- Cyp11a1 leads to Progesterone
- Progesterone leads to Hpgd
- Cortisone leads to Cortisol (promoted by Hsd11b1)
- Cortisol leads to Cortisone + Hsd11b2
- Cortisol inhibits Hpgd (dashed line)

Gene products (31): Ednra, Ptgs2, Ednrb, Ptgis, S100a10, Prl, Hpgd, S100a6, Anxa3, Tbxas1, Anxa8, Ptgir, Anxa5, Hsd11b1, Pla2g4a, Ptgs1, Ptgds, Anxa1, Ptgdrl1, Cyp11a1, Anxa4, Ptger1, Hsd11b2, Ptger4, Ptgfr, Anxa6, Scgb1a1, Ptger2, Ptger3, Anxa2, Edn1

Small molecules: Prostaglandin H2, Calcium (HMDB0000464), PGI2 (HMDB0001335), Progesterone, PGE2 (HMDB0003175), TXA2 (HMDB0001452), Cortisol, Arachidonic Acid, PGF2a (HMDB0001139)

Diagram labels: Cytoplasm; PG Synthases
Notes on components:
- S100a10: PMID: 12962548 relationship with Annexin 2
- Scgb1a1: PMID: 7615804, PMID: 3292559
- Edn1: PMID: 1474344
References:
- (2000) Gene Knockout Mice in the Study of Parturition Reprod. Sci.. DOI 10.1177/107155760000700202